RHEA:53416: 8-amino-8-demethylriboflavin + S-adenosyl-L-methionine = 8-demethyl-8-(methylamino)riboflavin + S-adenosyl-L-homocysteine + H(+)

Left side:
- 8-amino-8-demethylriboflavin [8-amino-8-demethylriboflavin(1−)]: CHEBI:136518; formula C16H18N5O6, charge -1; SMILES Cc1cc2nc3c(=O)[n-]c(=O)nc-3n(C[C@H](O)[C@H](O)[C@H](O)CO)c2cc1N
- S-adenosyl-L-methionine [S-adenosyl-L-methionine zwitterion]: CHEBI:59789; formula C15H23N6O5S, charge 1; SMILES C[S+](CC[C@H]([NH3+])C(=O)[O-])C[C@H]1O[C@@H](n2cnc3c(N)ncnc32)[C@H](O)[C@@H]1O
Right side:
- 8-demethyl-8-(methylamino)riboflavin [8-demethyl-8-(methylamino)riboflavin(1−)]: CHEBI:136520; formula C17H20N5O6, charge -1; SMILES CNc1cc2c(cc1C)nc1c(=O)[n-]c(=O)nc-1n2C[C@H](O)[C@H](O)[C@H](O)CO
- S-adenosyl-L-homocysteine [S-adenosyl-L-homocysteine zwitterion]: CHEBI:57856; formula C14H20N6O5S, charge 0; SMILES Nc1ncnc2c1ncn2[C@@H]1O[C@H](CSCC[C@H]([NH3+])C(=O)[O-])[C@@H](O)[C@H]1O
- H(+) [hydron]: CHEBI:15378; formula H, charge 1; SMILES [H+]
Reaction SMILES (left to right): CC1=CC2=C(C=C1N)N(C[C@H](O)[C@H](O)[C@H](O)CO)C1=NC(=O)[N-]C(=O)C1=N2.C[S+](CC[C@H]([NH3+])C(=O)[O-])C[C@H]1O[C@@H](N2C=NC3=C2N=CN=C3N)[C@H](O)[C@@H]1O>>CNC1=CC2=C(C=C1C)N=C1C(=O)[N-]C(=O)N=C1N2C[C@H](O)[C@H](O)[C@H](O)CO.NC1=NC=NC2=C1N=CN2[C@@H]1O[C@H](CSCC[C@H]([NH3+])C(=O)[O-])[C@@H](O)[C@H]1O.[H+]
Status: approved, chemically balanced.
Cross-references: MetaCyc RXN-18505; KEGG R11779
Comment: RHEA:53416 part-of RHEA:51944

Literature: PMID:21911488, PMID:26913589
